The design of a theranostic nanoplatform (99mTc-NPAIE-MSA) integrating AIE, ⁹⁹mTc radionuclide, and STING agonist for multimodal imaging and combinational therapy
STING-Activating nanoplatforms for image-guided sonodynamic cancer therapy. Lingpu Zhang, et al. Mol Cancer. 2026;25(NA). PMC12983522, S1

Schematic illustration of the design of a theranostic nanoplatform (99mTc-NPAIE-MSA) integrating AIE, ⁹⁹mTc radionuclide, and STING agonist for multimodal imaging and combinational therapy. The ROS-responsive polymer (RSP-AIE) with AIE generates cytotoxic ROS under US, inducing DNA/ mitochondrial damage and activating cGAS-STING pathway. Co-loaded 99mTc enables SPECT/CT and NIR-II imaging, enhancing tumor targeting and therapeutic monitoring

Automatic matches of the figure's words to Homo sapiens gene names (unchecked): PITPNM1, CD8A, CD8B, CGAS, IRF3, TBK1, STING1
